Increase, Mitochondrial dysfunction leads to Proteasomal dysfunction
Key event relationship 3136, AOP-Wiki
Upstream event: Increase, Mitochondrial dysfunction
Downstream event: Proteasomal dysfunction

Part of:
- Calcium overload in dopaminergic neurons of the substantia nigra leading to parkinsonian motor deficits (AOP 464)